S15 regulon
Lactobacillus johnsonii NCC 533, RegPrecise 3

Biological process: Ribosome biogenesis
Regulator family: RF00114
Regulog: S15 - Lactobacillaceae
Regulator type: RNA regulatory element
Size: 1 genes in 1 operons
Method: comparative genomics reconstruction; positions are relative to the first gene's start codon

Regulated operons:
- rpsO. Element: ATTGACGCTGTTTTC... at -73 (score 23.2). Genes: rpsO (LJ1006): SSU ribosomal protein S15p (S13e).
